RNF213 (ring finger protein 213)
Homo sapiens, UbiBrowser, known E3 ligase substrates

E3 family: RING

Substrates (2):
- CAV1 (caveolin 1): RNF213 ubiquitinates Cav-1 at several N-terminal lysine residues through K48 and K63 linkages; PMID 40497951
- GLUD1 (glutamate dehydrogenase 1): Following amino acid deprivation or mTORC1 inhibition, GDH1 translocates from mitochondria to the cytoplasm, where it becomes ubiquitinated and degraded via the E3 ligase RNF213; PMID 34269483
